# salicylaldehyde dehydrogenase
KEGG ortholog K00152
Symbol: nahF
EC: 1.2.1.65

[Reactions catalysed]
Salicylaldehyde + NAD+ + H2O <=> Salicylate + NADH + H+ (R02941)

[Pathways]
Naphthalene degradation (map00626)
Metabolic pathways (map01100)
Microbial metabolism in diverse environments (map01120)
Degradation of aromatic compounds (map01220)

[Modules]
Naphthalene degradation, naphthalene => salicylate (M00534)

[Functional classification]
Enzymes > 1. Oxidoreductases > 1.2  Acting on the aldehyde or oxo group of donors > 1.2.1  With NAD+ or NADP+ as acceptor > 1.2.1.65  salicylaldehyde dehydrogenase
Dioxygenases [br01602.html] > Dioxygenases in aromatic ring cleavage

[Cross-references]
GO: 0018485

[References]
Sota M et al. Genomic and functional analysis of the IncP-9 naphthalene-catabolic plasmid NAH7 and its transposon Tn4655 suggests catabolic gene spread by a tyrosine recombinase. J Bacteriol 188:4057-67 (2006) doi:10.1128/JB.00185-06
